# 4alpha,5beta-5,20-epoxytax-11-ene-4,9-diol 9-dehydrogenase
EC 1.14.20.16
Also called: T9alpha oxidase

[Reactions in KEGG]
5,20-Epoxy-9alpha-hydroxytaxa-11-en-4alpha-yl acetate + 2-Oxoglutarate + Oxygen <=> 5,20-Epoxy-9-oxotaxa-11-en-4alpha-yl acetate + Succinate + CO2 + H2O (R13551)
5,20-Epoxytax-11-ene-4alpha,9alpha-diol + 2-Oxoglutarate + Oxygen <=> 4-Hydroxy-4alpha,5beta-5,20-epoxytax-11-en-9-one + Succinate + CO2 + H2O (R13443)

[Pathways]
Diterpenoid biosynthesis (map00904)
Metabolic pathways (map01100)
Biosynthesis of secondary metabolites (map01110)
